MNXR121005: reaction in the MetaNetX namespace

Reaction: NADH (MNXM10) + H(+) (MNXM1) + phenol (MNXM320) + O2 (MNXM735438) = hydroquinone (MNXM376) + NAD(+) (MNXM8) + H2O (WATER)
Mass and charge balanced.
EC numbers: 1.14.13.M33

The same reaction in each source database:
- MetaCyc RXN-17570: phenol + dioxygen + NADH + H+ => hydroquinone + NAD+ + H2O
- Rhea 55796: phenol + NADH + O2 + H(+) = hydroquinone + NAD(+) + H2O
- ModelSEED rxn46500: NADH + O2 + H+ + Phenol = H2O + NAD + Quinol
